Curated chemical-gene interactions, Comparative Toxicogenomics Database (part 10 of 10)
Organism: Danio rerio

- the compound inhibits the reaction [RX3 gene mutant form affects the expression of TOP2A mRNA] (PMID 27941970)
- the compound inhibits the reaction [RX3 gene mutant form affects the expression of TOP3A mRNA] (PMID 27941970)
- the compound inhibits the reaction [RX3 gene mutant form affects the expression of TP53BP2A mRNA] (PMID 27941970)
- the compound inhibits the reaction [RX3 gene mutant form affects the expression of TP53RK mRNA] (PMID 27941970)
- the compound inhibits the reaction [RX3 gene mutant form affects the expression of TP63 mRNA] (PMID 27941970)
- the compound inhibits the reaction [RX3 gene mutant form affects the expression of TPI1B mRNA] (PMID 27941970)
- the compound inhibits the reaction [RX3 gene mutant form affects the expression of TPK1 mRNA] (PMID 27941970)
- the compound inhibits the reaction [RX3 gene mutant form affects the expression of TPMT.2 mRNA] (PMID 27941970)
- the compound inhibits the reaction [RX3 gene mutant form affects the expression of TPRG1 mRNA] (PMID 27941970)
- the compound inhibits the reaction [RX3 gene mutant form affects the expression of TPST1 mRNA] (PMID 27941970)
- the compound inhibits the reaction [RX3 gene mutant form affects the expression of TRABD mRNA] (PMID 27941970)
- the compound inhibits the reaction [RX3 gene mutant form affects the expression of TRAF2A mRNA] (PMID 27941970)
- the compound inhibits the reaction [RX3 gene mutant form affects the expression of TRAFD1 mRNA] (PMID 27941970)
- the compound inhibits the reaction [RX3 gene mutant form affects the expression of TRAM1 mRNA] (PMID 27941970)
- the compound inhibits the reaction [RX3 gene mutant form affects the expression of TRAPPC9 mRNA] (PMID 27941970)
- the compound inhibits the reaction [RX3 gene mutant form affects the expression of TRHDE.1 mRNA] (PMID 27941970)
- the compound inhibits the reaction [RX3 gene mutant form affects the expression of TRIM101 mRNA] (PMID 27941970)
- the compound inhibits the reaction [RX3 gene mutant form affects the expression of TRIM2B mRNA] (PMID 27941970)
- the compound inhibits the reaction [RX3 gene mutant form affects the expression of TRIM33L mRNA] (PMID 27941970)
- the compound inhibits the reaction [RX3 gene mutant form affects the expression of TRIM37 mRNA] (PMID 27941970)
- the compound inhibits the reaction [RX3 gene mutant form affects the expression of TRIM55B mRNA] (PMID 27941970)
- the compound inhibits the reaction [RX3 gene mutant form affects the expression of TRIOB mRNA] (PMID 27941970)
- the compound inhibits the reaction [RX3 gene mutant form affects the expression of TRIP10A mRNA] (PMID 27941970)
- the compound inhibits the reaction [RX3 gene mutant form affects the expression of TRIP11 mRNA] (PMID 27941970)
- the compound inhibits the reaction [RX3 gene mutant form affects the expression of TRIQK mRNA] (PMID 27941970)
- the compound inhibits the reaction [RX3 gene mutant form affects the expression of TRMT1 mRNA] (PMID 27941970)
- the compound inhibits the reaction [RX3 gene mutant form affects the expression of TRMT2A mRNA] (PMID 27941970)
- the compound inhibits the reaction [RX3 gene mutant form affects the expression of TRMT5 mRNA] (PMID 27941970)
- the compound inhibits the reaction [RX3 gene mutant form affects the expression of TRMT61B mRNA] (PMID 27941970)
- the compound inhibits the reaction [RX3 gene mutant form affects the expression of TRNAU1APB mRNA] (PMID 27941970)
- the compound inhibits the reaction [RX3 gene mutant form affects the expression of TRPM4B.2 mRNA] (PMID 27941970)
- the compound inhibits the reaction [RX3 gene mutant form affects the expression of TRPV6 mRNA] (PMID 27941970)
- the compound inhibits the reaction [RX3 gene mutant form affects the expression of TRUB1 mRNA] (PMID 27941970)
- the compound inhibits the reaction [RX3 gene mutant form affects the expression of TSEN54 mRNA] (PMID 27941970)
- the compound inhibits the reaction [RX3 gene mutant form affects the expression of TSFM mRNA] (PMID 27941970)
- the compound inhibits the reaction [RX3 gene mutant form affects the expression of TSKU mRNA] (PMID 27941970)
- the compound inhibits the reaction [RX3 gene mutant form affects the expression of TSN mRNA] (PMID 27941970)
- the compound inhibits the reaction [RX3 gene mutant form affects the expression of TSPAN12 mRNA] (PMID 27941970)
- the compound inhibits the reaction [RX3 gene mutant form affects the expression of TSPAN33A mRNA] (PMID 27941970)
- the compound inhibits the reaction [RX3 gene mutant form affects the expression of TTC14 mRNA] (PMID 27941970)
- the compound inhibits the reaction [RX3 gene mutant form affects the expression of TTC17 mRNA] (PMID 27941970)
- the compound inhibits the reaction [RX3 gene mutant form affects the expression of TTC39C mRNA] (PMID 27941970)
- the compound inhibits the reaction [RX3 gene mutant form affects the expression of TTC4 mRNA] (PMID 27941970)
- the compound inhibits the reaction [RX3 gene mutant form affects the expression of TTC5 mRNA] (PMID 27941970)
- the compound inhibits the reaction [RX3 gene mutant form affects the expression of TTC9 mRNA] (PMID 27941970)
- the compound inhibits the reaction [RX3 gene mutant form affects the expression of TTF2 mRNA] (PMID 27941970)
- the compound inhibits the reaction [RX3 gene mutant form affects the expression of TTLL11 mRNA] (PMID 27941970)
- the compound inhibits the reaction [RX3 gene mutant form affects the expression of TTLL4 mRNA] (PMID 27941970)
- the compound inhibits the reaction [RX3 gene mutant form affects the expression of TTN.2 mRNA] (PMID 27941970)
- the compound inhibits the reaction [RX3 gene mutant form affects the expression of TTPA mRNA] (PMID 27941970)
- the compound inhibits the reaction [RX3 gene mutant form affects the expression of TUBA8L4 mRNA] (PMID 27941970)
- the compound inhibits the reaction [RX3 gene mutant form affects the expression of TUBB2B mRNA] (PMID 27941970)
- the compound inhibits the reaction [RX3 gene mutant form affects the expression of TUBGCP2 mRNA] (PMID 27941970)
- the compound inhibits the reaction [RX3 gene mutant form affects the expression of TULP3 mRNA] (PMID 27941970)
- the compound inhibits the reaction [RX3 gene mutant form affects the expression of TUSC3 mRNA] (PMID 27941970)
- the compound inhibits the reaction [RX3 gene mutant form affects the expression of TUT1 mRNA] (PMID 27941970)
- the compound inhibits the reaction [RX3 gene mutant form affects the expression of TXLNBA mRNA] (PMID 27941970)
- the compound inhibits the reaction [RX3 gene mutant form affects the expression of TXLNBB mRNA] (PMID 27941970)
- the compound inhibits the reaction [RX3 gene mutant form affects the expression of TXNL1 mRNA] (PMID 27941970)
- the compound inhibits the reaction [RX3 gene mutant form affects the expression of TXN mRNA] (PMID 27941970)
- the compound inhibits the reaction [RX3 gene mutant form affects the expression of TXNRD1 mRNA] (PMID 27941970)
- the compound inhibits the reaction [RX3 gene mutant form affects the expression of TYK2 mRNA] (PMID 27941970)
- the compound inhibits the reaction [RX3 gene mutant form affects the expression of TYRP1A mRNA] (PMID 27941970)
- the compound inhibits the reaction [RX3 gene mutant form affects the expression of UBA1 mRNA] (PMID 27941970)
- the compound inhibits the reaction [RX3 gene mutant form affects the expression of UBA2 mRNA] (PMID 27941970)
- the compound inhibits the reaction [RX3 gene mutant form affects the expression of UBA52 mRNA] (PMID 27941970)
- the compound inhibits the reaction [RX3 gene mutant form affects the expression of UBALD1A mRNA] (PMID 27941970)
- the compound inhibits the reaction [RX3 gene mutant form affects the expression of UBALD2 mRNA] (PMID 27941970)
- the compound inhibits the reaction [RX3 gene mutant form affects the expression of UBB mRNA] (PMID 27941970)
- the compound inhibits the reaction [RX3 gene mutant form affects the expression of UBC mRNA] (PMID 27941970)
- the compound inhibits the reaction [RX3 gene mutant form affects the expression of UBE2B mRNA] (PMID 27941970)
- the compound inhibits the reaction [RX3 gene mutant form affects the expression of UBE2D2L mRNA] (PMID 27941970)
- the compound inhibits the reaction [RX3 gene mutant form affects the expression of UBE2D3 mRNA] (PMID 27941970)
- the compound inhibits the reaction [RX3 gene mutant form affects the expression of UBE2F mRNA] (PMID 27941970)
- the compound inhibits the reaction [RX3 gene mutant form affects the expression of UBE2IB mRNA] (PMID 27941970)
- the compound inhibits the reaction [RX3 gene mutant form affects the expression of UBE2J2 mRNA] (PMID 27941970)
- the compound inhibits the reaction [RX3 gene mutant form affects the expression of UBE3A mRNA] (PMID 27941970)
- the compound inhibits the reaction [RX3 gene mutant form affects the expression of UBE3C mRNA] (PMID 27941970)
- the compound inhibits the reaction [RX3 gene mutant form affects the expression of UBLCP1 mRNA] (PMID 27941970)
- the compound inhibits the reaction [RX3 gene mutant form affects the expression of UBR4 mRNA] (PMID 27941970)
- the compound inhibits the reaction [RX3 gene mutant form affects the expression of UBTD1A mRNA] (PMID 27941970)
- the compound inhibits the reaction [RX3 gene mutant form affects the expression of UBTF mRNA] (PMID 27941970)
- the compound inhibits the reaction [RX3 gene mutant form affects the expression of UBXN6 mRNA] (PMID 27941970)
- the compound inhibits the reaction [RX3 gene mutant form affects the expression of UCHL1 mRNA] (PMID 27941970)
- the compound inhibits the reaction [RX3 gene mutant form affects the expression of UCKL1B mRNA] (PMID 27941970)
- the compound inhibits the reaction [RX3 gene mutant form affects the expression of UCP2 mRNA] (PMID 27941970)
- the compound inhibits the reaction [RX3 gene mutant form affects the expression of UCP3 mRNA] (PMID 27941970)
- the compound inhibits the reaction [RX3 gene mutant form affects the expression of UFC1 mRNA] (PMID 27941970)
- the compound inhibits the reaction [RX3 gene mutant form affects the expression of UFD1L mRNA] (PMID 27941970)
- the compound inhibits the reaction [RX3 gene mutant form affects the expression of UFM1 mRNA] (PMID 27941970)
- the compound inhibits the reaction [RX3 gene mutant form affects the expression of UGL mRNA] (PMID 27941970)
- the compound inhibits the reaction [RX3 gene mutant form affects the expression of UGT5A2 mRNA] (PMID 27941970)
- the compound inhibits the reaction [RX3 gene mutant form affects the expression of UGT5C3 mRNA] (PMID 27941970)
- the compound inhibits the reaction [RX3 gene mutant form affects the expression of UGT5D1 mRNA] (PMID 27941970)
- the compound inhibits the reaction [RX3 gene mutant form affects the expression of UIMC1 mRNA] (PMID 27941970)
- the compound inhibits the reaction [RX3 gene mutant form affects the expression of ULK1B mRNA] (PMID 27941970)
- the compound inhibits the reaction [RX3 gene mutant form affects the expression of UMAD1 mRNA] (PMID 27941970)
- the compound inhibits the reaction [RX3 gene mutant form affects the expression of UNC13A mRNA] (PMID 27941970)
- the compound inhibits the reaction [RX3 gene mutant form affects the expression of UNC45B mRNA] (PMID 27941970)
- the compound inhibits the reaction [RX3 gene mutant form affects the expression of UNC5B mRNA] (PMID 27941970)
- the compound inhibits the reaction [RX3 gene mutant form affects the expression of UNC93B1 mRNA] (PMID 27941970)
- the compound inhibits the reaction [RX3 gene mutant form affects the expression of UNM_HU7910 mRNA] (PMID 27941970)
- the compound inhibits the reaction [RX3 gene mutant form affects the expression of UPB1 mRNA] (PMID 27941970)
- the compound inhibits the reaction [RX3 gene mutant form affects the expression of UPP1 mRNA] (PMID 27941970)
- the compound inhibits the reaction [RX3 gene mutant form affects the expression of UQCRC1 mRNA] (PMID 27941970)
- the compound inhibits the reaction [RX3 gene mutant form affects the expression of UQCRC2B mRNA] (PMID 27941970)
- the compound inhibits the reaction [RX3 gene mutant form affects the expression of URB2 mRNA] (PMID 27941970)
- the compound inhibits the reaction [RX3 gene mutant form affects the expression of UROC1 mRNA] (PMID 27941970)
- the compound inhibits the reaction [RX3 gene mutant form affects the expression of USF3 mRNA] (PMID 27941970)
- the compound inhibits the reaction [RX3 gene mutant form affects the expression of USP12A mRNA] (PMID 27941970)
- the compound inhibits the reaction [RX3 gene mutant form affects the expression of USP12B mRNA] (PMID 27941970)
- the compound inhibits the reaction [RX3 gene mutant form affects the expression of USP19 mRNA] (PMID 27941970)
- the compound inhibits the reaction [RX3 gene mutant form affects the expression of USP28 mRNA] (PMID 27941970)
- the compound inhibits the reaction [RX3 gene mutant form affects the expression of USP34 mRNA] (PMID 27941970)
- the compound inhibits the reaction [RX3 gene mutant form affects the expression of USP7 mRNA] (PMID 27941970)
- the compound inhibits the reaction [RX3 gene mutant form affects the expression of UTP11 mRNA] (PMID 27941970)
- the compound inhibits the reaction [RX3 gene mutant form affects the expression of UTP25 mRNA] (PMID 27941970)
- the compound inhibits the reaction [RX3 gene mutant form affects the expression of UTP4 mRNA] (PMID 27941970)
- the compound inhibits the reaction [RX3 gene mutant form affects the expression of UTP6 mRNA] (PMID 27941970)
- the compound inhibits the reaction [RX3 gene mutant form affects the expression of UVSSA mRNA] (PMID 27941970)
- the compound inhibits the reaction [RX3 gene mutant form affects the expression of UXT mRNA] (PMID 27941970)
- the compound inhibits the reaction [RX3 gene mutant form affects the expression of VAMP1 mRNA] (PMID 27941970)
- the compound inhibits the reaction [RX3 gene mutant form affects the expression of VAMP4 mRNA] (PMID 27941970)
- the compound inhibits the reaction [RX3 gene mutant form affects the expression of VAMP5 mRNA] (PMID 27941970)
- the compound inhibits the reaction [RX3 gene mutant form affects the expression of VAPAL mRNA] (PMID 27941970)
- the compound inhibits the reaction [RX3 gene mutant form affects the expression of VCAM1B mRNA] (PMID 27941970)
- the compound inhibits the reaction [RX3 gene mutant form affects the expression of VCPIP1 mRNA] (PMID 27941970)
- the compound inhibits the reaction [RX3 gene mutant form affects the expression of VCP mRNA] (PMID 27941970)
- the compound inhibits the reaction [RX3 gene mutant form affects the expression of VDAC2 mRNA] (PMID 27941970)
- the compound inhibits the reaction [RX3 gene mutant form affects the expression of VPS13A mRNA] (PMID 27941970)
- the compound inhibits the reaction [RX3 gene mutant form affects the expression of VPS36 mRNA] (PMID 27941970)
- the compound inhibits the reaction [RX3 gene mutant form affects the expression of VPS37A mRNA] (PMID 27941970)
- the compound inhibits the reaction [RX3 gene mutant form affects the expression of VPS39 mRNA] (PMID 27941970)
- the compound inhibits the reaction [RX3 gene mutant form affects the expression of VPS4B mRNA] (PMID 27941970)
- the compound inhibits the reaction [RX3 gene mutant form affects the expression of VPS50 mRNA] (PMID 27941970)
- the compound inhibits the reaction [RX3 gene mutant form affects the expression of VSIG8A mRNA] (PMID 27941970)
- the compound inhibits the reaction [RX3 gene mutant form affects the expression of VTA1 mRNA] (PMID 27941970)
- the compound inhibits the reaction [RX3 gene mutant form affects the expression of VWDE mRNA] (PMID 27941970)
- the compound inhibits the reaction [RX3 gene mutant form affects the expression of WAPLA mRNA] (PMID 27941970)
- the compound inhibits the reaction [RX3 gene mutant form affects the expression of WAPLB mRNA] (PMID 27941970)
- the compound inhibits the reaction [RX3 gene mutant form affects the expression of WASF2 mRNA] (PMID 27941970)
- the compound inhibits the reaction [RX3 gene mutant form affects the expression of WASH mRNA] (PMID 27941970)
- the compound inhibits the reaction [RX3 gene mutant form affects the expression of WBP2 mRNA] (PMID 27941970)
- the compound inhibits the reaction [RX3 gene mutant form affects the expression of WDFY1 mRNA] (PMID 27941970)
- the compound inhibits the reaction [RX3 gene mutant form affects the expression of WDFY4 mRNA] (PMID 27941970)
- the compound inhibits the reaction [RX3 gene mutant form affects the expression of WDR12 mRNA] (PMID 27941970)
- the compound inhibits the reaction [RX3 gene mutant form affects the expression of WDR20B mRNA] (PMID 27941970)
- the compound inhibits the reaction [RX3 gene mutant form affects the expression of WDR43 mRNA] (PMID 27941970)
- the compound inhibits the reaction [RX3 gene mutant form affects the expression of WDR44 mRNA] (PMID 27941970)
- the compound inhibits the reaction [RX3 gene mutant form affects the expression of WDR55 mRNA] (PMID 27941970)
- the compound inhibits the reaction [RX3 gene mutant form affects the expression of WDR62 mRNA] (PMID 27941970)
- the compound inhibits the reaction [RX3 gene mutant form affects the expression of WDR75 mRNA] (PMID 27941970)
- the compound inhibits the reaction [RX3 gene mutant form affects the expression of WDR89 mRNA] (PMID 27941970)
- the compound inhibits the reaction [RX3 gene mutant form affects the expression of WDSUB1 mRNA] (PMID 27941970)
- the compound inhibits the reaction [RX3 gene mutant form affects the expression of WFDC2 mRNA] (PMID 27941970)
- the compound inhibits the reaction [RX3 gene mutant form affects the expression of WIPI2 mRNA] (PMID 27941970)
- the compound inhibits the reaction [RX3 gene mutant form affects the expression of WNK1A mRNA] (PMID 27941970)
- the compound inhibits the reaction [RX3 gene mutant form affects the expression of WNT5B mRNA] (PMID 27941970)
- the compound inhibits the reaction [RX3 gene mutant form affects the expression of WNT9B mRNA] (PMID 27941970)
- the compound inhibits the reaction [RX3 gene mutant form affects the expression of WRNIP1 mRNA] (PMID 27941970)
- the compound inhibits the reaction [RX3 gene mutant form affects the expression of WWC1 mRNA] (PMID 27941970)
- the compound inhibits the reaction [RX3 gene mutant form affects the expression of XKR8.3 mRNA] (PMID 27941970)
- the compound inhibits the reaction [RX3 gene mutant form affects the expression of XPNPEP1 mRNA] (PMID 27941970)
- the compound inhibits the reaction [RX3 gene mutant form affects the expression of XPO6 mRNA] (PMID 27941970)
- the compound inhibits the reaction [RX3 gene mutant form affects the expression of XRCC4 mRNA] (PMID 27941970)
- the compound inhibits the reaction [RX3 gene mutant form affects the expression of XRN1 mRNA] (PMID 27941970)
- the compound inhibits the reaction [RX3 gene mutant form affects the expression of XYLT1 mRNA] (PMID 27941970)
- the compound inhibits the reaction [RX3 gene mutant form affects the expression of YARS1 mRNA] (PMID 27941970)
- the compound inhibits the reaction [RX3 gene mutant form affects the expression of YIF1A mRNA] (PMID 27941970)
- the compound inhibits the reaction [RX3 gene mutant form affects the expression of YIPF3 mRNA] (PMID 27941970)
- the compound inhibits the reaction [RX3 gene mutant form affects the expression of YJEFN3 mRNA] (PMID 27941970)
- the compound inhibits the reaction [RX3 gene mutant form affects the expression of YPEL3 mRNA] (PMID 27941970)
- the compound inhibits the reaction [RX3 gene mutant form affects the expression of YRDC mRNA] (PMID 27941970)
- the compound inhibits the reaction [RX3 gene mutant form affects the expression of YRK mRNA] (PMID 27941970)
- the compound inhibits the reaction [RX3 gene mutant form affects the expression of YWHAG2 mRNA] (PMID 27941970)
- the compound inhibits the reaction [RX3 gene mutant form affects the expression of YWHAQA mRNA] (PMID 27941970)
- the compound inhibits the reaction [RX3 gene mutant form affects the expression of ZBTB10 mRNA] (PMID 27941970)
- the compound inhibits the reaction [RX3 gene mutant form affects the expression of ZBTB16A mRNA] (PMID 27941970)
- the compound inhibits the reaction [RX3 gene mutant form affects the expression of ZBTB16B mRNA] (PMID 27941970)
- the compound inhibits the reaction [RX3 gene mutant form affects the expression of ZBTB25 mRNA] (PMID 27941970)
- the compound inhibits the reaction [RX3 gene mutant form affects the expression of ZBTB40 mRNA] (PMID 27941970)
- the compound inhibits the reaction [RX3 gene mutant form affects the expression of ZBTB7A mRNA] (PMID 27941970)
- the compound inhibits the reaction [RX3 gene mutant form affects the expression of ZBTB8OS mRNA] (PMID 27941970)
- the compound inhibits the reaction [RX3 gene mutant form affects the expression of ZC3H12B mRNA] (PMID 27941970)
- the compound inhibits the reaction [RX3 gene mutant form affects the expression of ZCCHC14 mRNA] (PMID 27941970)
- the compound inhibits the reaction [RX3 gene mutant form affects the expression of ZCCHC7 mRNA] (PMID 27941970)
- the compound inhibits the reaction [RX3 gene mutant form affects the expression of ZDHHC16B mRNA] (PMID 27941970)
- the compound inhibits the reaction [RX3 gene mutant form affects the expression of ZDHHC20B mRNA] (PMID 27941970)
- the compound inhibits the reaction [RX3 gene mutant form affects the expression of ZDHHC22 mRNA] (PMID 27941970)
- the compound inhibits the reaction [RX3 gene mutant form affects the expression of ZDHHC23A mRNA] (PMID 27941970)
- the compound inhibits the reaction [RX3 gene mutant form affects the expression of ZDHHC4 mRNA] (PMID 27941970)
- the compound inhibits the reaction [RX3 gene mutant form affects the expression of ZDHHC7 mRNA] (PMID 27941970)
- the compound inhibits the reaction [RX3 gene mutant form affects the expression of ZFAND5A mRNA] (PMID 27941970)
- the compound inhibits the reaction [RX3 gene mutant form affects the expression of ZFPM2A mRNA] (PMID 27941970)
- the compound inhibits the reaction [RX3 gene mutant form affects the expression of ZFYVE1 mRNA] (PMID 27941970)
- the compound inhibits the reaction [RX3 gene mutant form affects the expression of ZFYVE26 mRNA] (PMID 27941970)
- the compound inhibits the reaction [RX3 gene mutant form affects the expression of ZIC1 mRNA] (PMID 27941970)
- the compound inhibits the reaction [RX3 gene mutant form affects the expression of ZIC2B mRNA] (PMID 27941970)
- the compound inhibits the reaction [RX3 gene mutant form affects the expression of ZIC6 mRNA] (PMID 27941970)
- the compound inhibits the reaction [RX3 gene mutant form affects the expression of ZMP:0000000606 mRNA] (PMID 27941970)
- the compound inhibits the reaction [RX3 gene mutant form affects the expression of ZNF106A mRNA] (PMID 27941970)
- the compound inhibits the reaction [RX3 gene mutant form affects the expression of ZNF219 mRNA] (PMID 27941970)
- the compound inhibits the reaction [RX3 gene mutant form affects the expression of ZNF236 mRNA] (PMID 27941970)
- the compound inhibits the reaction [RX3 gene mutant form affects the expression of ZNF407 mRNA] (PMID 27941970)
- the compound inhibits the reaction [RX3 gene mutant form affects the expression of ZNF516 mRNA] (PMID 27941970)
- the compound inhibits the reaction [RX3 gene mutant form affects the expression of ZNF574 mRNA] (PMID 27941970)
- the compound inhibits the reaction [RX3 gene mutant form affects the expression of ZNF576.2 mRNA] (PMID 27941970)
- the compound inhibits the reaction [RX3 gene mutant form affects the expression of ZNF598 mRNA] (PMID 27941970)
- the compound inhibits the reaction [RX3 gene mutant form affects the expression of ZNF608 mRNA] (PMID 27941970)
- the compound inhibits the reaction [RX3 gene mutant form affects the expression of ZNF622 mRNA] (PMID 27941970)
- the compound inhibits the reaction [RX3 gene mutant form affects the expression of ZNF644B mRNA] (PMID 27941970)
- the compound inhibits the reaction [RX3 gene mutant form affects the expression of ZNF710B mRNA] (PMID 27941970)
- the compound inhibits the reaction [RX3 gene mutant form affects the expression of ZNF740B mRNA] (PMID 27941970)
- the compound inhibits the reaction [RX3 gene mutant form affects the expression of ZNF750 mRNA] (PMID 27941970)
- the compound inhibits the reaction [RX3 gene mutant form affects the expression of ZNF804A mRNA] (PMID 27941970)
- the compound inhibits the reaction [RX3 gene mutant form affects the expression of ZNFL2A mRNA] (PMID 27941970)
- the compound inhibits the reaction [RX3 gene mutant form affects the expression of ZNFX1 mRNA] (PMID 27941970)
- the compound inhibits the reaction [RX3 gene mutant form affects the expression of ZNHIT6 mRNA] (PMID 27941970)
- the compound inhibits the reaction [RX3 gene mutant form affects the expression of ZNRF2A mRNA] (PMID 27941970)
- the compound inhibits the reaction [RX3 gene mutant form affects the expression of ZPR1 mRNA] (PMID 27941970)
- the compound inhibits the reaction [RX3 gene mutant form affects the expression of ZRANB1B mRNA] (PMID 27941970)
- the compound inhibits the reaction [RX3 gene mutant form affects the expression of ZSWIM8 mRNA] (PMID 27941970)
- the compound inhibits the reaction [RX3 gene mutant form affects the expression of ZUFSP mRNA] (PMID 27941970)
- the compound inhibits the reaction [RX3 gene mutant form affects the expression of ZW10 mRNA] (PMID 27941970)
- the compound inhibits the reaction [RX3 gene mutant form affects the expression of ZWILCH mRNA] (PMID 27941970)
- the compound inhibits the reaction [RX3 gene mutant form affects the expression of ZYG11 mRNA] (PMID 27941970)
- the compound inhibits the reaction [RX3 gene mutant form affects the expression of ZZEF1 mRNA] (PMID 27941970)
- the compound inhibits the reaction [RX3 gene mutant form results in decreased chemical synthesis of Hydrocortisone] (PMID 27941970)
- the compound inhibits the reaction [RX3 gene mutant form results in increased abundance of glyoxylic acid] (PMID 27941970)
- Alendronate inhibits the reaction [the compound results in decreased expression of SHHA mRNA] (PMID 38442791)
- pinoresinol diglucoside inhibits the reaction [the compound results in decreased expression of SHHA mRNA] (PMID 38442791)
- Alendronate inhibits the reaction [the compound results in decreased expression of SP7 mRNA] (PMID 38442791)
- pinoresinol diglucoside inhibits the reaction [the compound results in decreased expression of SP7 mRNA] (PMID 38442791)

Effects on cell and tissue processes:
- the compound results in decreased alkaline phosphatase activity, in Notochord (PMID 38442791)
- pinoresinol diglucoside inhibits the reaction [the compound results in decreased alkaline phosphatase activity], in Notochord (PMID 38442791)
- Alendronate inhibits the reaction [the compound results in decreased bone mineralization], in Notochord (PMID 38442791)
- the compound results in decreased bone mineralization, in Notochord (PMID 38442791)
- pinoresinol diglucoside inhibits the reaction [the compound results in decreased bone mineralization], in Notochord (PMID 38442791)
- the compound affects cartilage development, in Cartilage (PMID 38442791)
- pinoresinol diglucoside inhibits the reaction [the compound affects cartilage development], in Cartilage (PMID 38442791)
- the compound inhibits the reaction [RX3 gene mutant form results in decreased circadian regulation of gene expression], in Animal Structures (PMID 27941970)
- the compound inhibits the reaction [RX3 gene mutant form results in decreased corticotropin hormone secreting cell development], in Animal Structures (PMID 27941970)
- the compound inhibits the reaction [O,O-diethyl O-3,5,6-trichloro-2-pyridyl phosphate results in increased head development], in Head (PMID 27655295)
- the compound results in decreased leukocyte migration, in Embryo, Nonmammalian (PMID 23539630)
- the compound results in decreased locomotion involved in locomotory behavior, in Embryo, Nonmammalian (PMID 38442791)
- pinoresinol diglucoside inhibits the reaction [the compound results in decreased locomotion involved in locomotory behavior], in Embryo, Nonmammalian (PMID 38442791)
- the compound results in increased negative regulation of bone mineralization, in Embryo, Nonmammalian, Skull, Spine (PMID 36087817)
- Quassins inhibits the reaction [the compound results in increased negative regulation of bone mineralization], in Embryo, Nonmammalian, Skull, Spine (PMID 36087817)
- the compound inhibits the reaction [RX3 gene mutant form results in decreased positive regulation of circadian rhythm], in Animal Structures (PMID 27941970)

Compound: Dexamethasone (MeSH D003907)
